Candidate Homo sapiens genes, from OCR of the figure and alias matching: H1-2, ZRANB3, PAM, LRIT1, SHCBP1, KRAS, HRAS, NRAS, CS

Caption: The biosynthetic pathway of main antioxidant components in rosemary. The biosynthetic pathway of carnosic acid, carnosol (a), rosmarinic acid (b) and the main volatile compounds (c). CPS, copalyl diphosphate synthase; MS, miltiradiene synthase; FS, ferruginol synthase; FM, ferruginol monooxygenase; C20Ox, C20‐oxidase (CYP76A); TAT, tyrosine aminotransferase; HRRP, hydroxyphenylpyruvate reductase; PAL, phenylalanine ammonia‐lyase; C4H, cinnamate 4‐hydroxylase (CYP73A); RAS, rosmarinic acid synthase; 3/3′‐hydroxylase (CYP98A); CS, cineole; PS, pinene synthase. L1, L2 and L3 represent 1 month, 6 months and 12 months leaves at 1‐year‐old shoot. S1, S2 and S3 represent shoots of three different lignification degrees determined by Fourier transform infrared spectroscopy
Paper: High‐quality chromosome‐level genome assembly and multi‐omics analysis of rosemary (Salvia rosmarinus) reveals new insights into the environmental and genome adaptation. Yong Lai, et al. Plant Biotechnol J. 2024 Feb 16;22(7). PMC11182591, F4
Pathway figure: Biosynthetic pathway of main antioxidant components in rosemary
